MNXR109634: R05498

Reaction: chloroethene (MNXM732238) = chloride (MNXM735978) + ethene (MNXM740127)
Not balanced or not checked.
Compounds:
- chloroethene (MNXM732238; chebi:28509), C2H3Cl, charge 0, SMILES C=CCl
- chloride (MNXM735978; chebi:17996), Cl, charge -1, SMILES [Cl-]
- ethene (MNXM740127; chebi:18153), C2H4, charge 0, SMILES C=C
EC numbers: 1.97.1.-

The same reaction in each source database:
- KEGG R05498: Vinyl chloride + 2 H+ <=> Ethylene + Hydrochloric acid
- ModelSEED rxn03789 (R05498): H+ + Chloroethylene = Cl- + Ethylene
